Organism: Homo sapiens

Complexes listed under this subunit:
1. [this subunit] x4 [PDB; PDB:3ihx]

Subunit: PRDM10